Organism: Homo sapiens
Source: CancerGeneCensus, cancer syndrome

Members (2):
- ALK, PHOX2B

Category: familial neuroblastoma